CASP10: pathway-derived functional interactions
Reactome functional interaction network. Organism: Homo sapiens.

CASP10 acts on [activation, catalysis] CASP7.
CASP10 acts on [activation] AAG1, CASP3, CYCS, EIF3A, EIF4A1, EIF4E, MAP2K4, PTBP1.
CASP10 acts on and is inhibited (-) by [activation, inhibition] BIRC2, BIRC3, XIAP.
CASP10 is acted on by [activation, catalysis, same complex, shared input] FADD.
CASP10 is acted on by [activation, same complex, same reaction] CDK4.
CASP10 is acted on by [activation, same complex, shared input] TNFRSF10A, TNFRSF10B, TNFSF10.
CASP10 is acted on by [activation] GZMB.
CASP10 is acted on by [catalysis, same complex, shared input] FAF1, FAS.
CASP10 is acted on by [catalysis] DAXX.
CASP10 is acted on by [expression control] RAD21.
CASP10 is functionally linked, without direction, to [same complex, shared input] CHUK, FASLG, IFIH1, IKBKB, IKBKG, MAVS, RIGI, RIPK1, RNF135, TNFSF12, TRIM25, TRIM4.
CASP10 is functionally linked, without direction, to [same complex] CD95, DKFZP686A24188, PLEKHG5, TRADD, TRAF2.
CASP10 is functionally linked, without direction, to [shared input] CASP8.
CASP10 is inhibited by (-) [inhibition, same complex, same reaction, shared input] CFLAR.
CASP10 is inhibited by (-) [inhibition] BAG4, BCL2, PTPN11, TNFRSF10D.